Inner membrane protein YtfF (ytfF, b4210, UniProt P39314)

Organism: Escherichia coli K-12 MG1655
General function: plasma membrane

Gene Ontology:
Function: integral component of membrane; plasma membrane